Relations of Homo sapiens ALKBH5 in HumanCyc, through Pathway Commons
The pairs below are inferred automatically from reactions and complexes. Any citations are for those, not for the pair itself.

ALKBH5 catalyses a step that follows the step catalysed by ABAT; D2HGDH [PMID 15070399]; GOT1 [PMID 7460273, 27827456]; GOT1L1; GPT [PMID 1931970]; GPT2 [PMID 11863375]; IDH1 [PMID 15173171]; IDH2 [PMID 11969]; L2HGDH; PSAT1 [PMID 12633500].
ALKBH5 catalyses a step that precedes the step catalysed by ALDH1B1; ALDH2 [PMID 10631996]; ALDH3A1; ALDH3A2; ALDH3B1; ALDH3B2; APRT [PMID 7056730]; DNMT1; DNMT3A; DNMT3B.
ALKBH5 controls consumption of 1-methyladenine; 2-oxoglutarate(2-) [PMID 17434869, 17496892, 20376003, 22002720, 23177736, 24616105 and 3 more].
ALKBH5 controls production of acetaldehyde; adenine; formaldehyde [PMID 17434869, 17496892, 20376003, 22002720, 23177736, 24616105 and 3 more]; succinate(2-) [PMID 17434869, 17496892, 20376003, 22002720, 23177736, 24616105 and 3 more].